Text mining of the figure suggests these Homo sapiens genes: RPS2, AIG1

Caption: Overview of probable roles of differentially regulated TDFs during Fusarium wilt of pigeonpea. Green arrow: up-regulation; red arrow: down-regulation; black arrow: possible outcome due to up- or down- regulation of genes; golden arrow: elaborated pathway; blue font: genes differentially regulated in cDNA-AFLP; black font: other molecular factors with probable involvement, probable outcome of pathways. Inset (a): WRKY70-mediated cross-talk between Salicylic acid (SA)- and Jasmonic acid (JA)-dependent defense signaling; Inset (b): role of VQ4 during defense signaling against pathogen; Inset (c,d): regulation of RD19 (c), AIG1 and RPM1 (d,) related to effector triggered immunity (ETI); Inset (e): Regulation of genes related to vascular development. WRKY70 WRKY transcription factor 70, PR1 pathogenesis-related protein 1, PDF1.2 plant defensin 1.2, SUA SUPPRESSOR OF ABI3-5, SNC4 SUPPRESSOR OF NPR1-1, CONSTITUTIVE4, VQ4 VQ motif-containing protein 4, PAMP pathogen-associated molecular pattern, PRR pattern recognition receptors, WRKY33 WRKY transcription factor 33, PAD3 phytoalexin deficient 3, RPS2 resistance to Pseudomonas syringae protein 2, RIN4 RPM1-interacting protein 4, AIG1 avrRpt2 induced gene 1, HR hypersensitive response, PCD programmed cell death, POX73 peroxidase 73, PNPC1 cationic peroxidase 1, MYB46 transcription factor MYB46, ABCG11 ABC transporter G family member 11, RDUF2 E3 ubiquitin-protein ligase RDUF2, MGL methionine gamma-lyase, ABA abscisic acid, CLE24 CLAVATA3/ESR-related 24, WOX4 WUSCHEL-related homeobox 4, PIN PIN-FORMED, WAT1 Walls Are Thin1, PLP6 Patatin-like protein 6, RD19 RESPONSIVE TO DEHYDRATION19, R-gene resistance gene, MLO1 MLO-like protein 1.
Paper: Comparative transcriptomic profiling of susceptible and resistant cultivars of pigeonpea demonstrates early molecular responses during Fusarium udum infection. Arnab Purohit, et al. Sci Rep. 2021;11:22319. PMC8595609, F7
Pathway figure: Comparative transcriptomic profiling of susceptible and resistant cultivars of pigeonpea demonstrates early molecular responses during Fusarium udum infection
